# trans-flupenthixol
Type: synthetic organic

Targets:
1. D2 receptor [DRD2] (antagonist; pKi 6.9; human; PMID 8301582)
2. D3 receptor [DRD3] (antagonist; pKi 6.5; human; PMID 8301582)